Organism: Oryza sativa

Steps (the source gives no order; links and order are inferred where one step's product is used by another):

(1) Phosphorylation of FD1
FD1:CIPK3 → Phosphorylated FD1:CIPK3
Location: nucleoplasm
Catalyst: CIPK3, protein serine/threonine kinase activity (EC 2.7.11.-)
OsCIPK3 catalyzes the phosphorylation of OsFD1 at Serine-192, which is essential for the function of OsFD1, promoting the heading of rice (Peng et al., 2021).
Where:
  FD1:CIPK3 = complex of CIPK3, FD1 (Os09g0540800)
  Phosphorylated FD1:CIPK3 = complex of CIPK3, Phosphorylated FD1 at S192 (Os09g0540800)
  Phosphorylated FD1 at S192 (Os09g0540800): with phosphorylated residue
References, PMID: 33845208
Next: step 2

(2) Release of phosphorylated FD1
Phosphorylated FD1:CIPK3 → Phosphorylated FD1 at S192 (Os09g0540800)
Location: nucleoplasm
OsCIPK3 catalyzes the phosphorylation of OsFD1 at Serine-192, which is essential for the function of OsFD1, promoting the heading of rice (Peng et al., 2021).
References, PMID: 33845208
Next: step 6

(3) Translocation of Hd3a:14-3-3 tetramer
Hd3a:GF14C heterotetramer [cytosol] → Hd3a:14-3-3 tetramer [nucleoplasm]
Once Hd3a/RFT1 florigen enters a shoot apical cell, it binds 14-3-3 proteins in the cytosol. Then Hd3a/RFT1–14-3-3 complex enters the nucleus, forming a complex with OsFD1. This complex is retained in the nucleus and activates OsMADS box genes, leading to floral induction (Taoka et al., 2011; Peng et al., 2021).
Where:
  Hd3a:GF14C heterotetramer = complex of 2 GF14C, 2 Hd3a
  Hd3a:14-3-3 tetramer = complex of 2 Hd3a, 2 GF14C
References, PMID: 33845208, 21804566
Next: step 4

(4) Formation of FAC (Hd3a:14-3-3:FD1)
2 Phosphorylated FD1 (Os09g0540800) + Hd3a:14-3-3 tetramer → FAC (Hd3a:14-3-3:FD1)
Location: nucleoplasm
OsCIPK3 is probably required to phosphorylate OsFD1 under LDs, and another unknown protein kinase may phosphorylate OsFD1 under SDs (Peng et al., 2021).
Where:
  Phosphorylated FD1 (Os09g0540800): with phosphorylated residue
  FAC (Hd3a:14-3-3:FD1) = complex of 2 Phosphorylated FD1 (Os09g0540800), Hd3a:14-3-3 tetramer
References, PMID: 33845208, 21804566
Next: step 7

(5) Translocation of RFT1:14-3-3 tetramer
RFT1:14-3-3 tetramer [cytosol] → RFT1:14-3-3 tetramer [nucleoplasm]
Once Hd3a/RFT1 florigen enters a shoot apical cell, it binds 14-3-3 proteins in the cytosol. Then Hd3a/RFT1–14-3-3 complex enters the nucleus, forming a complex with OsFD1. This complex is retained in the nucleus and activates OsMADS box genes, leading to floral induction (Taoka et al., 2011; Peng et al., 2021).
Where:
  RFT1:14-3-3 tetramer = complex of 2 GF14C, 2 RFT1
References, PMID: 33845208, 21804566
Next: step 6

(6) Formation of FAC (RFT1:14-3-3:FD1)
RFT1:14-3-3 tetramer + 2 Phosphorylated FD1 at S192 (Os09g0540800) → FAC (RFT1:14-3-3:FD1)
Location: nucleoplasm
Nuclear accumulation of the RFT1:Gf14:OsFD1 complex required phosphorylated OsFD1. OsCIPK3 mediates OsFD1 phosphorylation. RFT1:Gf14:OsFD1 hexamer is the FAC (Florigen activation complex) component that predominantly activates downstream MADS-box genes, initiating the reproductive processes under LDs (Peng et al., 2021).
Where:
  FAC (RFT1:14-3-3:FD1) = complex of RFT1:14-3-3 tetramer, 2 Phosphorylated FD1 at S192 (Os09g0540800)
References, PMID: 33845208, 21804566
Next: step 7

(7) Expression of MADS15
Outputs: MADS15
Location: nucleoplasm
Activators (+): FAC (Hd3a:14-3-3:FD1) | FAC (RFT1:14-3-3:FD1)
In the nucleus, RFT1:Gf14:OsFD1 and Hd3a:Gf14:OsFD1 are the FACs (florigen activation complexes) that predominantly activate the expression of OsMADS14/15/18/34, initiating reproductive processes under LDs and SDs, respectively (Peng et al., 2021).
References, PMID: 21804566, 33845208
Next: step 9

(8) Expression of MADS14
Outputs: MADS14
Location: nucleoplasm
In the nucleus, RFT1:Gf14:OsFD1 and Hd3a:Gf14:OsFD1 are the FACs (florigen activation complexes) that predominantly activate the expression of OsMADS14/15/18/34, initiating reproductive processes under LDs and SDs, respectively (Peng et al., 2021).
References, PMID: 21804566, 33845208
Next: step 9

(9) Transition of Vegetative Phase to Reproductive Phase
Vegetative Phase → Reproductive Phase
Activators (+): MADS14 [nucleoplasm] | MADS15 [nucleoplasm]

Members (7): CIPK3, GF14C, HD3A, MADS14, MADS15, Os09g0540800, RFT1

Name of the pathway: Transition from vegetative to reproductive shoot apical meristem
Plant Reactome R-OSA-8934257; GO: inflorescence development (GO:0010229)

Part of: Inflorescence development

The transition of the shoot apical meristem (SAM) from vegetative to reproductive growth is a critical developmental switch in plants, which is regulated by both environmental and endogenous factors. Among the environmental factors, photoperiod is one of the most important regulators of flowering. Long-day (LD) or short-day (SD) photoperiod-sensitive plants can be induced to flower with the appropriate day length. A comparison of flowering pathways in Arabidopsis, an LD plant, and rice, an SD plant, has revealed that major genes involved in photoperiod flowering are highly conversed between these two species. In rice, photoperiod is the most important environmental cue for signaling flowering. Several flowering time genes have been identified however, Heading date 3a (Hd3a) and RICE FLOWERING LOCUS T 1 (RFT1), known as florigen genes, are expressed in the vascular tissues, and their proteins from leaves move to the shoot apical meristem (SAM) through the phloem.
References, PMID: 21804566, 33845208, 33341945